Caption: The mesolimbic dopamine reward pathway (blue) is composed of dopamine cell bodies in the VTA that project to the NAc. The VTA also projects to parts of the PFC and the amygdala (AMY). Central CRF circuitry (yellow) consists of CRF-containing cell bodies located in the central nucleus of the amygdala, which projects to the BNST. CRF projections from the amygdala also innervate the VTA, thus completing the circuit. The hypothalamic CRF projections are directed to the pituitary gland (PIT) located outside the blood-brain barrier. CRF in the pituitary gland stimulates the endocrine output of the HPA axis (red) including the release of ACTH, which acts on the adrenal gland to stimulate the secretion of cortisol in humans and corticosterone in rodents. A negative feedback system allows for cortisol-mediated regulation of continuous CRF production in the HPA axis.
Paper: Making a bad thing worse: adverse effects of stress on drug addiction. Jessica N. Cleck, et al. J Clin Invest. 2008 Feb 1;118(2):454-461. PMC2214707, Figure 2
Pathway figure: Making a bad thing worse: adverse effects of stress on drug addiction
